hp26695 (BioModels MODEL2404260001): Valine, leucine and isoleucine biosynthesis
Organism: an unnamed organism
6 reactions and 2 genes.
The model assigns no subsystems; reactions are grouped by the KEGG pathway of their KEGG reaction, so a group may be only a fragment of its pathway.

- 2-Oxoglutarate + L-Isoleucine <-> (S)-3-Methyl-2-oxopentanoate + L-Glutamate in the cytosol. Isoleucine transaminase (EC 2.6.1.42), encoded by ilvE. KEGG R02199.
- 2-Oxoglutarate + L-Leucine -> 4-Methyl-2-oxopentanoate + L-Glutamate in the cytosol. Leucine transaminase (EC 2.6.1.42, 2.6.1.6, 2.6.1.67), encoded by ilvE. KEGG R01090.
- L-Threonine -> 2-Oxobutanoate + Ammonium in the cytosol. L-threonine deaminase (EC 4.3.1.19), encoded by sdaA. KEGG R00996.
- 2-Oxobutanoate + H+ + Pyruvate -> (S)-2-Aceto-2-hydroxybutanoate + CO2 in the cytosol. 2-aceto-2-hydroxybutanoate synthase (EC 2.2.1.6), no gene assigned. KEGG R08648.
- 2-Oxoglutarate + L-Valine -> 3-Methyl-2-oxobutanoate + L-Glutamate in the cytosol. Valine transaminase (EC 2.6.1.42, 2.6.1.6), encoded by ilvE. KEGG R01214.
- (R)-2,3-Dihydroxy-3-methylpentanoate -> (S)-3-Methyl-2-oxopentanoate + H2O in the cytosol. Dihydroxy-acid dehydratase (2,3-dihydroxy-3-methylpentanoate) (EC 4.2.1.9), no gene assigned. KEGG R05070.